Pathway figure: Main mechanisms by which the breakdown of tolerance to food antigens can occur
Paper: New Perspectives in Food Allergy. Massimo De Martinis, et al. Int J Mol Sci. 2020 Feb;21(4):1474. PMC7073187, F1
Text mining of the figure suggests these Homo sapiens genes: IL33, TSLP, IL31, IL25, IL4, IL13, IL5

Caption: Main mechanisms by which the breakdown of tolerance to food antigens can occur. A disrupted skin barrier can provide a pathway for the breakdown of tolerance and, through the pro-inflammatory action of epithelial cells, mastcells, and innate type 2 lymphoid cells (ILC2), in addition to cytokines, such as IL-33, promotes the sensitization to food allergens. Cytokines from damaged epitheliocytes and Th2-oriented dendritic cells shift lymphocyte differentiation towards a Th2 phenotype and inhibit T regulatory cells (Treg). Th2 cytokines drive the isotypic switching of B lymphocytes, leading to the production of allergen-specific IgE that anchor to the surface of mastcells and basophils and also induce eosinophil differentiation and homing.
